Reaction: (2E)-but-2-enal (MNXM1364431) + 2 paraquat dichloride (MNXM726935) + H2O (WATER) = 2 reduced methyl viologen (MNXM160811) + pyruvate (MNXM23)
Not balanced or not checked.
Compounds:
- (2E)-but-2-enal (MNXM1364431; chebi:41607), C4H6O, charge 0, SMILES C/C=C/C=O
- paraquat dichloride (MNXM726935; chebi:28786), C12H14Cl2N2, charge 0, SMILES C[N+]1=CC=C(C2=CC=[N+](C)C=C2)C=C1.[Cl-].[Cl-]
- H2O (WATER; mnx:WATER), H2O, charge 0, SMILES [H]O[H]
- reduced methyl viologen (MNXM160811; metacycM:CPD-15893), C12H16N2, charge 0, SMILES CN1C=CC(C2C=CN(C)C=C2)C=C1
- pyruvate (MNXM23; chebi:15361), C3H3O3, charge -1, SMILES CC(=O)C(=O)[O-]

The same reaction in each source database:
- SABIO-RK: H2O + 2 Methyl viologen + Crotonaldehyde = Pyruvate + 2 H+ + 2 Reduced methyl viologen

Names: aldehyde ferredoxin oxidoreductase
EC numbers: 1.2.7.5 (aldehyde ferredoxin oxidoreductase)
Source identifiers: SABIO-RK 12017
MetaNetX MNXR131009
